Malonyl-CoA biosynthesis in Helicobacter pylori (strain DSM 105292 / G27)

Class: Lipid metabolism

Sub-pathway: malonyl-CoA from acetyl-CoA
Step 1 of 1: Acetyl-coenzyme A carboxylase carboxyl transferase subunit alpha, gene accA (HPG27_517), UniProt B5Z6S9, EC 2.1.3.15
  N(6)-carboxybiotinyl-L-lysyl-[protein] + acetyl-CoA = N(6)-biotinyl-L-lysyl-[protein] + malonyl-CoA [RHEA:54728]
  Location: Cytoplasm
  Evidence for the pathway: by sequence model
